RPP40 (ribonuclease P/MRP 40kDa subunit)
Signalling relations curated in SPIKE. Organism: Homo sapiens.

Interacts with: RPP14 (Y2H) [PMID 17145710]; POP1 (Y2H) [PMID 15096576, 17145710]; RPP21 (Y2H) [PMID 15096576, 17145710]